MNXR204001: reaction in the MetaNetX namespace

Reaction: PMF [side 1] + 4-OH-midazolam-glucuronide [side 1] = PMF [side 2] + 4-OH-midazolam-glucuronide [side 2]
Mass and charge balanced. Transport between compartments.
Compounds:
- PMF (MNXM01; mnx:PMF), H, charge 1, SMILES [H+]
- 4-OH-midazolam-glucuronide (MNXM744451; biggM:4hmdgluc), C24H21ClFN3O7, charge 0, SMILES CC1=NC=C2C(OC3OC(C(=O)O)C(O)C(O)C3O)N=C(C3=CC=CC=C3F)C3=CC(Cl)=CC=C3N21

The same reaction in each source database:
- VMH 4HMDGLUCt2: h [extracellular] + 4-OH-midazolam-glucuronide [extracellular] => h [cytosol] + 4-OH-midazolam-glucuronide [cytosol]
- VMH 4HMDGLUCt2pp: h [periplasm] + 4-OH-midazolam-glucuronide [periplasm] => h [cytosol] + 4-OH-midazolam-glucuronide [cytosol]
